Relations of Homo sapiens SGK3 in Comparative Toxicogenomics Database, through Pathway Commons
Pathway Commons computed the links between genes from records about chemicals. Many just mean that two genes share a chemical or a treatment in the cited papers.

SGK3 has its expression controlled by NOG [PMID 27188386].
SGK3 is affected by 17beta-estradiol [PMID 26865669, 28711546]; 17beta-hydroxy-5alpha-androstan-3-one [PMID 29581250]; 2-palmitoylglycerol [PMID 37199045]; Arsenic [PMID 25304211]; CGP 52608 [PMID 28238834]; Enterolactone [PMID 19167446]; FR900359 [PMID 37730182]; Glyphosate [PMID 31295307]; Resveratrol [PMID 19167446]; acrylamide [PMID 32763439]; aflatoxin B1 [PMID 20106945, 21632981, 21641981, 27153756]; all-trans-retinoic acid [PMID 21934132, 33167477]; amphotericin B [PMID 28534445]; barium(0) [PMID 12590200]; belinostat [PMID 26272509, 27188386]; benzo[a]pyrene [PMID 20064835, 20106945, 20127859, 21632981, 22228805, 27901495]; benzo[a]pyrene diol epoxide I [PMID 26238291]; bisphenol A [PMID 25181051, 26063408, 28711546, 32145629, 33670352, 34585602]; cadmium atom [PMID 35301059, 37325564]; cisplatin [PMID 27392435]; clomiphene [PMID 26865669]; cocaine [PMID 18000554]; copper(II) sulfate [PMID 19549813]; coumestrol [PMID 19167446]; diethylstilbestrol [PMID 26865669].
SGK3 is affected by dorsomorphin [PMID 27188386]; doxorubicin [PMID 20826841]; entinostat [PMID 26272509, 27188386]; estrone [PMID 26865669]; fulvestrant [PMID 26865669]; genistein [PMID 26865669]; hexestrol [PMID 26865669]; mercury dibromide [PMID 26272509, 27188386]; mestranol [PMID 26865669]; methyl methanesulfonate [PMID 23649840]; ouabain [PMID 12590200]; panobinostat [PMID 26272509, 27188386]; perfluorooctanoic acid [PMID 36326898]; phenylmercury acetate [PMID 26272509, 27188386]; progesterone [PMID 18070364]; quercetin [PMID 21632981]; raloxifene hydrochloride [PMID 26865669]; sodium arsenite [PMID 34032870, 37682722]; testosterone enanthate [PMID 17440010]; trichostatin A [PMID 24935251, 26272509, 27188386]; valproic acid [PMID 23179753, 24383497, 24935251, 25979313, 26272509, 27188386 and 2 more]; vorinostat [PMID 26272509, 27188386].
SGK3 is in a complex with RORA.